EC 1.17.3.2: xanthine oxidase (BRENDA) (part 8 of 8)
Reaction: xanthine + H2O + O2 = Urate + H2O2

Lin, S.; Zhang, G.; Liao, Y.; Pan, J. Inhibition of chrysin on xanthine oxidase activity and its inhibition mechanism (2015), Int. J. Biol. Macromol., 81, 274-282 .
Organisms: Bos taurus
Protein: XDH (P80457)
Inhibitors (-): allopurinol; apigenin (binding structure, thermodynamic, and kinetic analysis, computational docking); chrysin (strong reversible competitive inhibition, inhibition mechanism. Chrysin interacts with the amino acid residues Leu648, Phe649, Glu802, Leu873,Ser876, Glu879, Arg880, Phe1009, Thr1010, Val1011 and Phe1013 located within the active cavity of the enzyme, insertion of chrysin into the active site occupying the catalytic center of xanthine oxidase to avoid the entrance of xanthine and causing conformational changes in the enzyme. Binding structure, thermodynamic, and kinetic analysis, computational docking. Molecular modeling of enzyme-drug interaction); chrysin and its structural analogue apigenin exhibit an additive effect on inhibition of the enzyme, computational docking, overview. Structurally, both chrysin and apigenin possess two-benzene rings, which is very important in the inhibition on the activity of xanthine oxidase, whereas apigenin possesses an extra C-4' hydroxy group which might be the main reason of causing different inhibition compared to chrysin
Ki: inhibition kinetic analysis
IC50: 0.00126 mM for chrysin (pH 7.4, 37°C); 0.00293 mM for allopurinol (pH 7.4, 37°C); 0.00357 mM for apigenin (pH 7.4, 37°C)
Source tissue: commercial preparation; milk
pH optimum: 7.4 (assay at)
Temperature optimum: 37 °C (assay at)

Di Majo, D.; La Guardia, M.; Leto, G.; Crescimanno, M.; Flandina, C.; Giammanco, M. Flavonols and flavan-3-ols as modulators of xanthine oxidase and manganese superoxide dismutase activity (2014), Int. J. Food Sci. Nutr., 65, 886-892 .
Organisms: Bos taurus
Protein: XDH (P80457)
Natural substrates and products: xanthine + H2O + O2 -> urate + H2O2
Inhibitors (-): catechin (inhibits at lower concentration); epicatechin (inhibits at lower concentration); kaempferol (inhibits at lower concentration); effects of quercetin, kaempferol, (+) catechin, and (-) epicatechin on superoxide radical production through the modulation of manganese superoxide dismutase and xanthine oxidase activities, structure-activity relationships, overview; quercetin (inhibits at lower concentration)
Source tissue: commercial preparation; milk
pH optimum: 9.8 (assay at)
Temperature optimum: 25 °C (assay at)

Masuoka, N.; Kubo, I. Suppression of superoxide anion generation catalyzed by xanthine oxidase with alkyl caffeates and the scavenging activity (2016), Int. J. Food Sci. Nutr., 67, 283-287 .
Organisms: Bos taurus
Protein: XDH (P80457)
Substrates and products: scavenging activities of 1,1-diphenyl-2-picryhydrazyl (DPPH) radical and O2 generated with phenazine methosulfate (PMS) and NADH,overview
Inhibitors (-): 3,4-dihydroxyphenyl dodecanoate (sigmoidal inhibition of superoxide anion formation); 3,4-dihydroxyphenyl octanoate; butyl caffeate (competitive inhibition of urate and superoxide anion formation); caffeic acid (competitive inhibition of urate and superoxide anion formation); decyl caffeate (competitive inhibition of urate and superoxide anion formation); heptyl caffeate (competitive inhibition of urate and superoxide anion formation); hexyl caffeate (competitive inhibition of urate and superoxide anion formation); methyl caffeate (competitive inhibition of urate and superoxide anion formation); alkyl caffeates are strong antioxidants and inhibitors of xanthine oxidase. Caffeic acid derivatives equally suppressed O2- generation, and the suppression is stronger than inhibition of xanthine oxidase. Suppression of O2- generation catalyzed by xanthine oxidase with caffeic acid derivatives is not due to enzyme inhibition or O2 - scavenging but due to the reduction of xanthine oxidase molecules. Alkyl caffeates are effective inhibitors of uric acid and O2- catalyzed by xanthine oxidase as well as antioxidants for edible oil; octyl protocatechuate (competitive inhibition of urate and superoxide anion formation); pentyl caffeate (competitive inhibition of urate and superoxide anion formation); propyl caffeate (competitive inhibition of urate and superoxide anion formation); propyl protocatechuate (sigmoidal inhibition of superoxide anion formation); protocatechuic acid (competitive inhibition of urate and superoxide anion formation)
IC50: 0.0076 mM for heptyl caffeate (pH 10.0, 25°C, inhibition of urate formation); 0.01 mM for decyl caffeate (pH 10.0, 25°C, inhibition of urate formation); 0.01 mM for pentyl caffeate (pH 10.0, 25°C, inhibition of urate formation); 0.0108 mM for hexyl caffeate (pH 10.0, 25°C, inhibition of urate formation); 0.0115 mM for caffeic acid (above, pH 10.0, 25°C, inhibition of urate formation); 0.0115 mM for propyl caffeate (pH 10.0, 25°C, inhibition of urate formation); 0.012 mM for methyl caffeate (pH 10.0, 25°C, inhibition of urate formation); 0.0125 mM for heptyl caffeate (pH 10.0, 25°C, inhibition of urate formation); 0.0164 mM for decyl caffeate (pH 10.0, 25°C, inhibition of urate formation); 0.018 mM for pentyl caffeate (pH 10.0, 25°C, inhibition of urate formation); 0.019 mM for hexyl caffeate (pH 10.0, 25°C, inhibition of urate formation); 0.022 mM for protocatechuic acid (above, pH 10.0, 25°C, inhibition of urate formation); 0.026 mM for butyl caffeate (pH 10.0, 25°C, inhibition of urate formation); 0.03 mM for propyl caffeate (pH 10.0, 25°C, inhibition of urate formation); 0.0627 mM for propyl protocatechuate (above, pH 10.0, 25°C, inhibition of urate formation); 0.082 mM for octyl protocatechuate (above, pH 10.0, 25°C, inhibition of urate formation); 0.125 mM for protocatechuic acid (above, pH 10.0, 25°C, inhibition of urate formation); 0.125 mM for octyl protocatechuate (above, pH 10.0, 25°C, inhibition of urate formation); 0.125 mM for propyl protocatechuate (above, pH 10.0, 25°C, inhibition of urate formation); 0.143 mM for methyl caffeate (pH 10.0, 25°C, inhibition of urate formation); 0.2 mM for caffeic acid (above, pH 10.0, 25°C, inhibition of urate formation); 0.2 mM for 3,4-dihydroxyphenyl dodecanoate (above, pH 10.0, 25°C, inhibition of urate formation); 0.2 mM for 3,4-dihydroxyphenyl octanoate (above, pH 10.0, 25°C, inhibition of urate formation); 92.5 mM for 3,4-dihydroxyphenyl dodecanoate (above, pH 10.0, 25°C, inhibition of urate formation); 110 mM for butyl caffeate (pH 10.0, 25°C, inhibition of urate formation)
Source tissue: commercial preparation; milk
pH optimum: 10 (assay at, superoxide anion generation by xanthine oxidase)
Temperature optimum: 25 °C (assay at, superoxid anion generation by xanthine oxidase)

Hall, J.; Reschke, S.; Cao, H.; Leimkuehler, S.; Hille, R. The reductive half-reaction of xanthine dehydrogenase from Rhodobacter capsulatus the role of Glu232 in catalysis (2014), J. Biol. Chem., 289, 32121-32130 .
Organisms: Rhodobacter capsulatus
Protein: xdhA (O54050) (small subunit encoded by gene xdhA)
Reaction and mechanism: xanthine + H2O + O2 = urate + H2O2 (mechanism of the reductive half-reaction of xanthine oxidase)
Natural substrates and products: xanthine + H2O + O2 -> urate + H2O2
Substrates and products: ionized Glu232 of wild-type enzyme plays an important role in catalysis by discriminating against the monoanionic form of xanthine. Proposed orientations of xanthine binding in the active site of xanthine oxidoreductase, using the predominant tautomers of the neutral and monoanionic forms of xanthine, overview
KM: pH-dependent steady-state kinetics and reductive half-reaction, stopped flow kinetics, kinetic analysis of wild-type and mutant xanthine dehydrogenases, detailed overview. kred, the limiting rate constant for reduction at high [xanthine], is significantly compromised in the mutant variant E232Q, a result that is inconsistent with Glu232 being neutral in the active site of the wild-type enzyme. The ionized Glu232 of wild-type enzyme plays an important role in catalysis by discriminating against the monoanionic form of substrate, effectively increasing the pKa of the substrate by two pH units and ensuring that at physiological pH the neutral form of the substrate predominates in the Michaelis complex. The product release is principally rate-limiting in catalysis. The disparity in rate constants for the chemical step of the reaction and product release is not as great in the bacterial enzyme as compared with the vertebrate forms. The faster turnover observed with the bacterial enzyme is due to a faster rate constant for product release than is seen with the vertebrate enzyme; 0.114 mM for xanthine (pH 8.5, 25°C, recombinant wild-type enzyme); 0.115 mM for xanthine (pH 8.5, 25°c, recombinant mutant E232Q)
kcat: 2.14 s-1 for xanthine (pH 8.5, 25°c, recombinant mutant E232Q); 135 s-1 for xanthine (pH 8.5, 25°C, recombinant wild-type enzyme)
kcat/KM: 18.6 mM-1 s-1 for xanthine (pH 8.5, 25°c, recombinant mutant E232Q); 1184.2 mM-1 s-1 for xanthine (pH 8.5, 25°C, recombinant wild-type enzyme)
Function: enzyme active site structure, overview
Variants: E232A (site-directed mutagenesis, the mutant exhibits a 12fold decrease in kred compared to wild-type); E232Q (site-directed mutagenesis, kred, the limiting rate constant for reduction at high [xanthine], is significantly compromised in the mutant variant E232Q, the mutant exhibits a 12fold decrease in kred, a result that is inconsistent with Glu232 being neutral in the active site of the wild-type enzyme)
pH optimum: 8.5 (assay at)
pH range: comparison of the pH dependence of both kred and kred/Kd from reductive half-reaction experiments between wild-type enzyme and mutant E232Q, overview. The ionized Glu232 of wild-type enzyme plays an important role in catalysis by discriminating against the monoanionic form of substrate, effectively increasing the pKa of the substrate by two pH units and ensuring that at physiological pH the neutral form of the substrate predominates in the Michaelis complex
Temperature optimum: 25 °C (assay at)
Cloning: gene xdhA, recombinant expression of His-tagged wild-type and mutant enzymes in Escherichia coli strain TP 1000
Purification: recombinant His-tagged wild-type and mutant enzymes from Escherichia coli by nickel affinity and anion exchange chromatography, followed by gel filtration

Beyaztas, S.; Arslan, O. Purification of xanthine oxidase from bovine milk by affinity chromatography with a novel gel (2015), J. Enzyme Inhib. Med. Chem., 30, 442-447 .
Organisms: Bos taurus
Protein: XDH (P80457)
Metals and ions: maximal activity at ionic strength around 0.4
Inhibitors (-): p-aminobenzamidine
Specific activity: 51082.2 µmol/min/mg (purified native enzyme, pH 7.6, 37°C)
Source tissue: milk
Subunits: x * 150000, SDS-PAGE
pH optimum: 9
Temperature optimum: 37 °C (assay at)
Thermal stability: 60 °C (purified native enzyme, 70% activity is retained after 60 min)
Purification: native enzyme 1645fold from milk to homogeneity by ammonium sulfate fracionation and affinity chromatography using a resin with diazotizated p-aminobenzamidine coupled to L-tyrosine, elution by benzamidine

de Araujo, M.E.M.B.; Franco, Y.E.M.; Alberto, T.G.; Messias, M.C.F.; Leme, C.W.; Sawaya, A.C.H.F.; Carvalho, P.O. Kinetic study on the inhibition of xanthine oxidase by acylated derivatives of flavonoids synthesised enzymatically (2017), J. Enzyme Inhib. Med. Chem., 32, 978-985 .
Organisms: Bos taurus
Protein: XDH (P80457)
Natural substrates and products: hypoxanthine + NAD+ + H2O -> xanthine + NADH + H+; xanthine + H2O + O2 -> urate + H2O2
Cofactors: NAD+
Inhibitors (-): allopurinol (90% inhibition at 0.045 mM); naringin (about 15% inhibition at 0.045 mM); naringin decanoate (about 24% inhibition at 0.045 mM); naringin hexanoate (about 15% inhibition at 0.045 mM); naringin laurate (below 10% inhibition at 0.045 mM); naringin octanoate (about 26% inhibition at 0.045 mM); naringin oleate (below 10% inhibition at 0.045 mM)
Ki: inhibition kinetics
IC50: 0.01467 mM for allopurinol (pH 7.4, 37°C); 0.11035 mM for naringin octanoate (pH 7.4, 37°C); 0.11751 mM for naringin decanoate (pH 7.4, 37°C)
KM: Michaelis-Menten and Lineweaver-Burk kinetics; 0.017 mM for xanthine (pH 7.4, 37°C)
Source tissue: commercial preparation; milk
pH optimum: 7.4 (assay at)
Temperature optimum: 37 °C (assay at)

Baldissera, M.D.; Souza, C.F.; Doleski, P.H.; Monteiro, S.G.; da Silva, A.S.; Baldisserotto, B. Serum adenosine deaminase and xanthine oxidase activities in silver catfish naturally infected with Ichthyophthirius multifiliis The influence of these enzymes on inflammatory and oxidative status (2018), J. Fish Dis., 41, 263-268 .
Organisms: Bagrus bajad
Natural substrates and products: hypoxanthine + NAD+ + H2O -> xanthine + NADH + H+; xanthine + H2O + O2 -> urate + H2O2
Cofactors: FAD
Function: malfunction (upregulation of seric XO activity through infection with Ichthyophthirius multifiliis leads to an excessive formation of uric acid, which contributes to oxidative and inflammatory processes. Uric acid induces the release of pro-inflammatory and pro-oxidative mediators, such as nitric oxide (NOx) and reactive oxygen species (ROS), which contribute directly to disease pathogenesis)
Expression: up-regulated (the enzyme is upregulated and enzyme activity increases 1.5fold in animals infected with Ichthyophthirius multifiliis compared to uninfected animals, alongside the seric levels of uric acid, metabolites of nitric oxide (NOx) and reactive oxygen species (ROS))
Source tissue: serum

Cao, H.; Pauff, J.M.; Hille, R. X-ray crystal structure of a xanthine oxidase complex with the flavonoid inhibitor quercetin (2014), J. Nat. Prod., 77, 1693-1699 .
Organisms: Bos taurus
Protein: XDH (P80457)
Natural substrates and products: hypoxanthine + NAD+ + H2O -> xanthine + NADH + H+; xanthine + H2O + O2 -> urate + H2O2
Cofactors: NAD+
Inhibitors (-): natural flavonoids are attractive leads for rational design of preventive and therapeutic xanthine oxidase inhibitors due to their beneficial antioxidant, anti-inflammatory, and antiproliferative activities in addition to their micromolar inhibitory activities toward xanthine oxidase; quercetin (structure analysis of quercetin in complex with the enzyme, overview. The inhibitor adopts a single orientation with its benzopyran moiety sandwiched between Phe 914 and Phe 1009 and ring B pointing toward the solvent channel leading to the molybdenum active center. The favorable steric complementarity of the conjugated three-ring structure of quercetin with the active site and specific hydrogen-bonding interactions of exocyclic hydroxy groups with catalytically relevant residues Arg 880 and Glu 802 correlate well with a previously reported structure-activity relationship of flavonoid inhibitors of xanthine oxidase)
Source tissue: commercial preparation; milk
Crystal structure: enzme in complex with inhibitor quercetin, X-ray diffraction structure determintion and analysis at 2.0 A resolution
Application: drug development (the enzyme is a target for rational design of flavonoid-type inhibitors against xanthine oxidase useful for the treatment of hyperuricemia, gout, and inflammatory disease states)

Souza, C.F.; Verdi, C.M.; Baldissera, M.D.; Doleski, P.H.; Vizzotto, B.S.; Santos, R.C.V.; Baldisserotto, B. Xanthine oxidase activity affects pro-oxidative and pro-inflammatory profiles in spleen of silver catfish experimentally infected with Aeromonas caviae (2017), Microb. Pathog., 113, 25-28 .
Organisms: Bagrus bajad
Natural substrates and products: hypoxanthine + NAD+ + H2O -> xanthine + NADH + H+; xanthine + H2O + O2 -> urate + H2O2
Cofactors: molybdopterin; NAD+
Metals and ions: Molybdenum (in the molybdopterin cofactor)
Function: malfunction (upregulation of splenic xanthine oxidase activity contributes to disease pathogenesis of Aeromonas caviae infection, as well as whether it may be considered a pathway involved in reactive oxygen species (ROS) and nitric oxide (NO) production. Excessive uric acid induces the release of pro-inflammatory mediators, such as ROS and NOx, which contribute to disease pathophysiology, in spleen tissue they contribute to oxidation and inflammation of the tissue); physiological function (xanthine oxidoreductase (XOR) is a molybdopterin-containing enzyme that catalyzes the oxidation of hypoxanthine to xanthine, and further generates uric acid from xanthine in the purine metabolic pathway)
Expression: up-regulated (the enzyme is upregulated and enzyme activity increases in the spleen of animals infected with Aeromonas caviae, as do the splenic levels of uric acid, reactive oxygen species, and metabolites of nitric oxide (NOx), compared to the uninfected control group)
Source tissue: spleen
Names used: XOR

Chen, Y.; Li, Y.; Chao, H.; Wu, J.; Zhu, W.; Fang, T.; Gao, X.; Yan, D. Molecular cloning and characterisation of a novel xanthine oxidase from Cellulosimicrobium cellulans ATCC21606 (2020), Process Biochem., 91, 65-72.
Organisms: Cellulosimicrobium cellulans, Cellulosimicrobium cellulans ATCC21606
Natural substrates and products: hypoxanthine + H2O + O2 -> xanthine + H2O2 [Cellulosimicrobium cellulans, Cellulosimicrobium cellulans ATCC21606]; xanthine + H2O + O2 -> urate + H2O2 [Cellulosimicrobium cellulans, Cellulosimicrobium cellulans ATCC21606]
Metals and ions: low Ba2+ and Mg2+ concentrations have no effect on the enzyme activity [Cellulosimicrobium cellulans]
Inhibitors (-): Ag+ (complete inhibition at 1 mM) [Cellulosimicrobium cellulans]; Ba2+ (slight inhibitory at concentrations of 2 mM or more) [Cellulosimicrobium cellulans]; Ca2+ (slight inhibitory effect at 5 or 10 mM) [Cellulosimicrobium cellulans]; Co2+ (strong inhibitory effect, less than 20% residual activity at 10 mM) [Cellulosimicrobium cellulans]; Cu2+ (complete inhibition at 1 mM) [Cellulosimicrobium cellulans]; Fe2+ (complete inhibition at 1 mM) [Cellulosimicrobium cellulans]; Fe3+ (complete inhibition at 1 mM) [Cellulosimicrobium cellulans]; Hg2+ (complete inhibition at 1 mM) [Cellulosimicrobium cellulans]; Mg2+ (slight inhibitory at concentrations of 10 mM or more) [Cellulosimicrobium cellulans]; Mn2+ (strong inhibitory effect, about 20% residual activity at 10 mM) [Cellulosimicrobium cellulans]; Pb2+ (complete inhibition at 1 mM) [Cellulosimicrobium cellulans]; Zn2+ (complete inhibition at 1 mM) [Cellulosimicrobium cellulans]
KM: 0.13129 mM for xanthine (at pH 8.0 and 55°C) [Cellulosimicrobium cellulans]
Subunits: heterodimer (1 * 105346 + 1 * 30973, calculated from amino acid sequence) [Cellulosimicrobium cellulans]; heterodimer (1 * 106200 + 1 * 31000, SDS-PAGE) [Cellulosimicrobium cellulans]
pH optimum: 8 [Cellulosimicrobium cellulans]
Temperature optimum: 55 °C [Cellulosimicrobium cellulans]
pH stability: 7-9 (the relative residual activities of the enzyme are 99.3%, 95.4% and 98.4% of the original activity at pH 7.0, 8.0 and 9.0 after incubation in Tris-HCl buffer at 25°C for 16 h, respectively. The relative residual activity of the enzyme is 66.35% at pH 10.0. After incubation for 16 h at 25°C in disodium hydrogen phosphate-citrate buffer, the enzyme is almost inactive at pH 4.0) [Cellulosimicrobium cellulans]
Thermal stability: 30-60 °C (the enzyme is stable between 30-55°C, retaining more than 86.92% activity after 30 min. The enzyme retains 80.65% of the original activity after 30 min at 60°C. The enzyme activity is almost lost after 30 min at 70-80°C. The enzyme retains more than 70% activity for 24 h at temperatures higher 40°C but is unstable at temperatures higher 50°C. After 30 min at 50°C, the enzyme activity is 88.44%) [Cellulosimicrobium cellulans]
Cloning: expressed in Pseudomonas putida strain PaW340 or Escherichia coli BL21(DE3) cells [Cellulosimicrobium cellulans]
Purification: HisTrap column chromatography, and Superdex 200 gel filtration [Cellulosimicrobium cellulans]
Names used: XOD [Cellulosimicrobium cellulans]; xodAB [Cellulosimicrobium cellulans]
kcat/KM Value [1/(mM*s)]: 9.3 (at pH 8.0 and 55°C) [Cellulosimicrobium cellulans]